Reaction: 2 H(+) + O2 + NADPH + (1'S)-averantin = NADP(+) + (1'S,5'R)-5'-hydroxyaverantin + H2O
Mass and charge balanced.
Compounds:
- H(+) (MNXM1; mnx:PROTON), H, charge 1, SMILES [H+]
- O2 (MNXM735438; chebi:15379), O2, charge 0, SMILES O=O
- NADPH (MNXM738702; chebi:57783), C21H26N7O17P3, charge -4, SMILES NC(=O)C1=CN([C@@H]2O[C@H](COP(=O)([O-])OP(=O)([O-])OC[C@H]3O[C@@H](N4C=NC5=C4N=CN=C5N)[C@H](OP(=O)([O-])[O-])[C@@H]3O)[C@@H](O)[C@H]2O)C=CC1
- (1'S)-averantin (MNXM8323; chebi:77899), C20H19O7, charge -1, SMILES CCCCC[C@H](O)C1=C(O)C=C2C(=O)C3=C(C(=O)C2=C1O)C(O)=CC([O-])=C3
- NADP(+) (MNXM5; chebi:58349), C21H25N7O17P3, charge -3, SMILES NC(=O)C1=CC=C[N+]([C@@H]2O[C@H](COP(=O)([O-])OP(=O)([O-])OC[C@H]3O[C@@H](N4C=NC5=C4N=CN=C5N)[C@H](OP(=O)([O-])[O-])[C@@H]3O)[C@@H](O)[C@H]2O)=C1
- (1'S,5'R)-5'-hydroxyaverantin (MNXM741541; chebi:71536), C20H20O8, charge 0, SMILES C[C@@H](O)CCC[C@H](O)C1=C(O)C=C2C(=O)C3=C(C(=O)C2=C1O)C(O)=CC(O)=C3
- H2O (WATER; mnx:WATER), H2O, charge 0, SMILES [H]O[H]

The same reaction in each source database:
- ModelSEED: NADPH + O2 + H+ + (1'S)-averantin = H2O + NADP + (1'S,5'R)-hydroxyaverantin
- ModelSEED: NADPH + O2 + H+ + (1'S)-averantin = H2O + NADP + (1'S,5'R)-5'-Hydroxyaverantin

Names: RXN-9482.c; RXN-9482.v; (1'S)-averantin,NADPH:O2 oxidoreductase (5'-hydroxylating)

Source identifiers: ModelSEED rxn25607, ModelSEED rxn25608, ModelSEED rxn40151
MetaNetX MNXR177481
